Pathway figure: Neuronal injury homeostatically reduces the set point of synaptic strength
Paper: Synaptic homeostats: latent plasticity revealed at the Drosophila neuromuscular junction. Pragya Goel, et al. Cell Mol Life Sci. ;78(7):3159-3179. PMC8044042, Fig. 4
Automatic matches of the figure's words to Drosophila melanogaster gene names (unchecked): ph-p, Set, Is

Caption: Neuronal injury homeostatically reduces the set point of synaptic strength. Schematic illustrating how the postsynaptic muscle responds to active injury-related signaling in the presynaptic motor neuron. Baseline neurotransmission is shown. Stress: following activation of injury-related signaling in the motor neuron through Wallenda (Wnd), the fly homolog of the dual leucine zipper kinase (DLK), the postsynaptic muscle senses this signaling and reduces GluR abundance at the postsynaptic compartment, which in turn decreases synaptic strength. Adaptation: although normally this reduction in GluR induces retrograde PHP signaling in the muscle, this postsynaptic signal transduction pathway is suppressed as the muscle responds to active presynaptic Wnd signaling. Therefore, the set point level of synaptic strength is deliberately reduced and stabilized through a suppression of retrograde PHP signaling as the NMJ acclimates to injury
